A lipid-related gene of Arabidopsis thaliana (LIPID MAPS Proteome Database).

EC Number: 2.5.1.-
Catalytic Activity: (2E,6E)-farnesyl diphosphate + isopentenyl diphosphate = diphosphate + geranylgeranyl diphosphate.
Catalytic Activity: Dimethylallyl diphosphate + isopentenyl diphosphate = diphosphate + geranyl diphosphate.
Catalytic Activity: Geranyl diphosphate + isopentenyl diphosphate = diphosphate + (2E,6E)-farnesyl diphosphate.
Cofactor: Name=Mg(2+); Xref=ChEBI:CHEBI:18420; Evidence={ECO:0000250}; Note=Binds 3 Mg(2+) ions per subunit. {ECO:0000250};
Function: Catalyzes the trans-addition of the three molecules of IPP onto DMAPP to form geranylgeranyl pyrophosphate. {ECO:0000250}.
Pathway: Isoprenoid biosynthesis; farnesyl diphosphate biosynthesis; farnesyl diphosphate from geranyl diphosphate and isopentenyl diphosphate: step 1/1.
Pathway: Isoprenoid biosynthesis; geranyl diphosphate biosynthesis; geranyl diphosphate from dimethylallyl diphosphate and isopentenyl diphosphate: step 1/1.
Pathway: Isoprenoid biosynthesis; geranylgeranyl diphosphate biosynthesis; geranylgeranyl diphosphate from farnesyl diphosphate and isopentenyl diphosphate: step 1/1.
Similarity: Belongs to the FPP/GGPP synthase family. {ECO:0000305}.
Subcellular Location: Plastid, chloroplast {ECO:0000305}.
Subunit: Monomer (By similarity). No interactions with GGR. {ECO:0000250}.
KEGG pathways: Biosynthesis of secondary metabolites; Metabolic pathways; Terpenoid backbone biosynthesis
GO function: dimethylallyltranstransferase activity (IEA); farnesyltranstransferase activity (IEA); geranyltranstransferase activity (IEA); metal ion binding (IEA)
GO process: carotenoid biosynthetic process (IEA); farnesyl diphosphate biosynthetic process (IEA); geranyl diphosphate biosynthetic process (IEA); geranylgeranyl diphosphate biosynthetic process (IEA)
GO component: chloroplast (IEA)
Domains: Isoprenoid synthase domain; Polyprenyl synthetase; Polyprenyl synthetase-related

This is AT3G14530, geranylgeranyl pyrophosphate synthase 9 (Arabidopsis thaliana).